Cld1p (UniProt N1P9W4) (part 11 of 13)

Organism: Saccharomyces cerevisiae S288C

Metabolites
CL(14:1(11Z)/15:0/15:1(11Z)/28:1(9Z)); CL(14:1(11Z)/15:0/15:1(9Z)/16:0); CL(14:1(11Z)/15:0/15:1(9Z)/16:1(11Z)); CL(14:1(11Z)/15:0/15:1(9Z)/16:1(9Z)); CL(14:1(11Z)/15:0/15:1(9Z)/18:0); CL(14:1(11Z)/15:0/15:1(9Z)/18:1(11Z)); CL(14:1(11Z)/15:0/15:1(9Z)/18:1(9Z)); CL(14:1(11Z)/15:0/15:1(9Z)/20:0); CL(14:1(11Z)/15:0/15:1(9Z)/20:1(11Z)); CL(14:1(11Z)/15:0/15:1(9Z)/20:1(13Z)); CL(14:1(11Z)/15:0/15:1(9Z)/22:0); CL(14:1(11Z)/15:0/15:1(9Z)/22:1(11Z)); CL(14:1(11Z)/15:0/15:1(9Z)/22:1(9Z)); CL(14:1(11Z)/15:0/15:1(9Z)/24:0); CL(14:1(11Z)/15:0/15:1(9Z)/24:1(11Z)); CL(14:1(11Z)/15:0/15:1(9Z)/24:1(9Z)); CL(14:1(11Z)/15:0/15:1(9Z)/26:0); CL(14:1(11Z)/15:0/15:1(9Z)/26:1(11Z)); CL(14:1(11Z)/15:0/15:1(9Z)/26:1(9Z)); CL(14:1(11Z)/15:0/15:1(9Z)/28:0); CL(14:1(11Z)/15:0/15:1(9Z)/28:1(11Z)); CL(14:1(11Z)/15:0/15:1(9Z)/28:1(9Z)); CL(14:1(11Z)/15:0/16:0/23:1(11Z)); CL(14:1(11Z)/15:0/16:0/23:1(9Z)); CL(14:1(11Z)/15:0/16:0/25:0); CL(14:1(11Z)/15:0/16:0/25:1(11Z)); CL(14:1(11Z)/15:0/16:0/25:1(9Z)); CL(14:1(11Z)/15:0/16:0/27:0); CL(14:1(11Z)/15:0/16:0/27:1(11Z)); CL(14:1(11Z)/15:0/16:0/27:1(9Z)); CL(14:1(11Z)/15:0/16:1(11Z)/23:1(11Z)); CL(14:1(11Z)/15:0/16:1(11Z)/23:1(9Z)); CL(14:1(11Z)/15:0/16:1(11Z)/25:0); CL(14:1(11Z)/15:0/16:1(11Z)/25:1(11Z)); CL(14:1(11Z)/15:0/16:1(11Z)/25:1(9Z)); CL(14:1(11Z)/15:0/16:1(11Z)/27:0); CL(14:1(11Z)/15:0/16:1(11Z)/27:1(11Z)); CL(14:1(11Z)/15:0/16:1(11Z)/27:1(9Z)); CL(14:1(11Z)/15:0/16:1(9Z)/23:1(11Z)); CL(14:1(11Z)/15:0/16:1(9Z)/23:1(9Z)); CL(14:1(11Z)/15:0/16:1(9Z)/25:0); CL(14:1(11Z)/15:0/16:1(9Z)/25:1(11Z)); CL(14:1(11Z)/15:0/16:1(9Z)/25:1(9Z)); CL(14:1(11Z)/15:0/16:1(9Z)/27:0); CL(14:1(11Z)/15:0/16:1(9Z)/27:1(11Z)); CL(14:1(11Z)/15:0/16:1(9Z)/27:1(9Z)); CL(14:1(11Z)/15:0/18:0/23:1(11Z)); CL(14:1(11Z)/15:0/18:0/23:1(9Z)); CL(14:1(11Z)/15:0/18:0/25:0); CL(14:1(11Z)/15:0/18:0/25:1(11Z)); CL(14:1(11Z)/15:0/18:0/25:1(9Z)); CL(14:1(11Z)/15:0/18:1(11Z)/23:1(11Z)); CL(14:1(11Z)/15:0/18:1(11Z)/23:1(9Z)); CL(14:1(11Z)/15:0/18:1(11Z)/25:0); CL(14:1(11Z)/15:0/18:1(11Z)/25:1(11Z)); CL(14:1(11Z)/15:0/18:1(11Z)/25:1(9Z)); CL(14:1(11Z)/15:0/18:1(9Z)/23:1(11Z)); CL(14:1(11Z)/15:0/18:1(9Z)/23:1(9Z)); CL(14:1(11Z)/15:0/18:1(9Z)/25:0); CL(14:1(11Z)/15:0/18:1(9Z)/25:1(11Z)); CL(14:1(11Z)/15:0/18:1(9Z)/25:1(9Z)); CL(14:1(11Z)/15:0/20:0/23:1(11Z)); CL(14:1(11Z)/15:0/20:0/23:1(9Z)); CL(14:1(11Z)/15:0/20:1(11Z)/23:1(11Z)); CL(14:1(11Z)/15:0/20:1(11Z)/23:1(9Z)); CL(14:1(11Z)/15:0/20:1(13Z)/23:1(11Z)); CL(14:1(11Z)/15:0/20:1(13Z)/23:1(9Z)); CL(14:1(11Z)/15:1(11Z)/15:1(11Z)/16:0); CL(14:1(11Z)/15:1(11Z)/15:1(11Z)/16:1(11Z)); CL(14:1(11Z)/15:1(11Z)/15:1(11Z)/16:1(9Z)); CL(14:1(11Z)/15:1(11Z)/15:1(11Z)/18:0); CL(14:1(11Z)/15:1(11Z)/15:1(11Z)/18:1(11Z)); CL(14:1(11Z)/15:1(11Z)/15:1(11Z)/18:1(9Z)); CL(14:1(11Z)/15:1(11Z)/15:1(11Z)/20:0); CL(14:1(11Z)/15:1(11Z)/15:1(11Z)/20:1(11Z)); CL(14:1(11Z)/15:1(11Z)/15:1(11Z)/20:1(13Z)); CL(14:1(11Z)/15:1(11Z)/15:1(11Z)/22:0); CL(14:1(11Z)/15:1(11Z)/15:1(11Z)/22:1(11Z)); CL(14:1(11Z)/15:1(11Z)/15:1(11Z)/22:1(9Z)); CL(14:1(11Z)/15:1(11Z)/15:1(11Z)/24:0); CL(14:1(11Z)/15:1(11Z)/15:1(11Z)/24:1(11Z)); CL(14:1(11Z)/15:1(11Z)/15:1(11Z)/24:1(9Z)); CL(14:1(11Z)/15:1(11Z)/15:1(11Z)/26:0); CL(14:1(11Z)/15:1(11Z)/15:1(11Z)/26:1(11Z)); CL(14:1(11Z)/15:1(11Z)/15:1(11Z)/26:1(9Z)); CL(14:1(11Z)/15:1(11Z)/15:1(11Z)/28:0); CL(14:1(11Z)/15:1(11Z)/15:1(11Z)/28:1(11Z)); CL(14:1(11Z)/15:1(11Z)/15:1(11Z)/28:1(9Z)); CL(14:1(11Z)/15:1(11Z)/15:1(9Z)/16:0); CL(14:1(11Z)/15:1(11Z)/15:1(9Z)/16:1(11Z)); CL(14:1(11Z)/15:1(11Z)/15:1(9Z)/16:1(9Z)); CL(14:1(11Z)/15:1(11Z)/15:1(9Z)/18:0); CL(14:1(11Z)/15:1(11Z)/15:1(9Z)/18:1(11Z)); CL(14:1(11Z)/15:1(11Z)/15:1(9Z)/18:1(9Z)); CL(14:1(11Z)/15:1(11Z)/15:1(9Z)/20:0); CL(14:1(11Z)/15:1(11Z)/15:1(9Z)/20:1(11Z)); CL(14:1(11Z)/15:1(11Z)/15:1(9Z)/20:1(13Z)); CL(14:1(11Z)/15:1(11Z)/15:1(9Z)/22:0); CL(14:1(11Z)/15:1(11Z)/15:1(9Z)/22:1(11Z)); CL(14:1(11Z)/15:1(11Z)/15:1(9Z)/22:1(9Z)); CL(14:1(11Z)/15:1(11Z)/15:1(9Z)/24:0); CL(14:1(11Z)/15:1(11Z)/15:1(9Z)/24:1(11Z)); CL(14:1(11Z)/15:1(11Z)/15:1(9Z)/24:1(9Z)); CL(14:1(11Z)/15:1(11Z)/15:1(9Z)/26:0); CL(14:1(11Z)/15:1(11Z)/15:1(9Z)/26:1(11Z)); CL(14:1(11Z)/15:1(11Z)/15:1(9Z)/26:1(9Z)); CL(14:1(11Z)/15:1(11Z)/15:1(9Z)/28:0); CL(14:1(11Z)/15:1(11Z)/15:1(9Z)/28:1(11Z)); CL(14:1(11Z)/15:1(11Z)/15:1(9Z)/28:1(9Z)); CL(14:1(11Z)/15:1(11Z)/16:0/23:1(11Z)); CL(14:1(11Z)/15:1(11Z)/16:0/23:1(9Z)); CL(14:1(11Z)/15:1(11Z)/16:0/25:0); CL(14:1(11Z)/15:1(11Z)/16:0/25:1(11Z)); CL(14:1(11Z)/15:1(11Z)/16:0/25:1(9Z)); CL(14:1(11Z)/15:1(11Z)/16:0/27:0); CL(14:1(11Z)/15:1(11Z)/16:0/27:1(11Z)); CL(14:1(11Z)/15:1(11Z)/16:0/27:1(9Z)); CL(14:1(11Z)/15:1(11Z)/16:1(11Z)/23:1(11Z)); CL(14:1(11Z)/15:1(11Z)/16:1(11Z)/23:1(9Z)); CL(14:1(11Z)/15:1(11Z)/16:1(11Z)/25:0); CL(14:1(11Z)/15:1(11Z)/16:1(11Z)/25:1(11Z)); CL(14:1(11Z)/15:1(11Z)/16:1(11Z)/25:1(9Z)); CL(14:1(11Z)/15:1(11Z)/16:1(11Z)/27:0); CL(14:1(11Z)/15:1(11Z)/16:1(11Z)/27:1(11Z)); CL(14:1(11Z)/15:1(11Z)/16:1(11Z)/27:1(9Z)); CL(14:1(11Z)/15:1(11Z)/16:1(9Z)/23:1(11Z)); CL(14:1(11Z)/15:1(11Z)/16:1(9Z)/23:1(9Z)); CL(14:1(11Z)/15:1(11Z)/16:1(9Z)/25:0); CL(14:1(11Z)/15:1(11Z)/16:1(9Z)/25:1(11Z)); CL(14:1(11Z)/15:1(11Z)/16:1(9Z)/25:1(9Z)); CL(14:1(11Z)/15:1(11Z)/16:1(9Z)/27:0); CL(14:1(11Z)/15:1(11Z)/16:1(9Z)/27:1(11Z)); CL(14:1(11Z)/15:1(11Z)/16:1(9Z)/27:1(9Z)); CL(14:1(11Z)/15:1(11Z)/18:0/23:1(11Z)); CL(14:1(11Z)/15:1(11Z)/18:0/23:1(9Z)); CL(14:1(11Z)/15:1(11Z)/18:0/25:0); CL(14:1(11Z)/15:1(11Z)/18:0/25:1(11Z)); CL(14:1(11Z)/15:1(11Z)/18:0/25:1(9Z)); CL(14:1(11Z)/15:1(11Z)/18:1(11Z)/23:1(11Z)); CL(14:1(11Z)/15:1(11Z)/18:1(11Z)/23:1(9Z)); CL(14:1(11Z)/15:1(11Z)/18:1(11Z)/25:0); CL(14:1(11Z)/15:1(11Z)/18:1(11Z)/25:1(11Z)); CL(14:1(11Z)/15:1(11Z)/18:1(11Z)/25:1(9Z)); CL(14:1(11Z)/15:1(11Z)/18:1(9Z)/23:1(11Z)); CL(14:1(11Z)/15:1(11Z)/18:1(9Z)/23:1(9Z)); CL(14:1(11Z)/15:1(11Z)/18:1(9Z)/25:0); CL(14:1(11Z)/15:1(11Z)/18:1(9Z)/25:1(11Z)); CL(14:1(11Z)/15:1(11Z)/18:1(9Z)/25:1(9Z)); CL(14:1(11Z)/15:1(11Z)/20:0/23:1(11Z)); CL(14:1(11Z)/15:1(11Z)/20:0/23:1(9Z)); CL(14:1(11Z)/15:1(11Z)/20:1(11Z)/23:1(11Z)); CL(14:1(11Z)/15:1(11Z)/20:1(11Z)/23:1(9Z)); CL(14:1(11Z)/15:1(11Z)/20:1(13Z)/23:1(11Z)); CL(14:1(11Z)/15:1(11Z)/20:1(13Z)/23:1(9Z)); CL(14:1(11Z)/15:1(9Z)/15:1(11Z)/16:0); CL(14:1(11Z)/15:1(9Z)/15:1(11Z)/16:1(11Z)); CL(14:1(11Z)/15:1(9Z)/15:1(11Z)/16:1(9Z)); CL(14:1(11Z)/15:1(9Z)/15:1(11Z)/18:0); CL(14:1(11Z)/15:1(9Z)/15:1(11Z)/18:1(11Z)); CL(14:1(11Z)/15:1(9Z)/15:1(11Z)/18:1(9Z)); CL(14:1(11Z)/15:1(9Z)/15:1(11Z)/20:0); CL(14:1(11Z)/15:1(9Z)/15:1(11Z)/20:1(11Z)); CL(14:1(11Z)/15:1(9Z)/15:1(11Z)/20:1(13Z)); CL(14:1(11Z)/15:1(9Z)/15:1(11Z)/22:0); CL(14:1(11Z)/15:1(9Z)/15:1(11Z)/22:1(11Z)); CL(14:1(11Z)/15:1(9Z)/15:1(11Z)/22:1(9Z)); CL(14:1(11Z)/15:1(9Z)/15:1(11Z)/24:0); CL(14:1(11Z)/15:1(9Z)/15:1(11Z)/24:1(11Z)); CL(14:1(11Z)/15:1(9Z)/15:1(11Z)/24:1(9Z)); CL(14:1(11Z)/15:1(9Z)/15:1(11Z)/26:0); CL(14:1(11Z)/15:1(9Z)/15:1(11Z)/26:1(11Z)); CL(14:1(11Z)/15:1(9Z)/15:1(11Z)/26:1(9Z)); CL(14:1(11Z)/15:1(9Z)/15:1(11Z)/28:0); CL(14:1(11Z)/15:1(9Z)/15:1(11Z)/28:1(11Z)); CL(14:1(11Z)/15:1(9Z)/15:1(11Z)/28:1(9Z)); CL(14:1(11Z)/15:1(9Z)/15:1(9Z)/16:0); CL(14:1(11Z)/15:1(9Z)/15:1(9Z)/16:1(11Z)); CL(14:1(11Z)/15:1(9Z)/15:1(9Z)/16:1(9Z)); CL(14:1(11Z)/15:1(9Z)/15:1(9Z)/18:0); CL(14:1(11Z)/15:1(9Z)/15:1(9Z)/18:1(11Z)); CL(14:1(11Z)/15:1(9Z)/15:1(9Z)/18:1(9Z)); CL(14:1(11Z)/15:1(9Z)/15:1(9Z)/20:0); CL(14:1(11Z)/15:1(9Z)/15:1(9Z)/20:1(11Z)); CL(14:1(11Z)/15:1(9Z)/15:1(9Z)/20:1(13Z)); CL(14:1(11Z)/15:1(9Z)/15:1(9Z)/22:0); CL(14:1(11Z)/15:1(9Z)/15:1(9Z)/22:1(11Z)); CL(14:1(11Z)/15:1(9Z)/15:1(9Z)/22:1(9Z)); CL(14:1(11Z)/15:1(9Z)/15:1(9Z)/24:0); CL(14:1(11Z)/15:1(9Z)/15:1(9Z)/24:1(11Z)); CL(14:1(11Z)/15:1(9Z)/15:1(9Z)/24:1(9Z)); CL(14:1(11Z)/15:1(9Z)/15:1(9Z)/26:0); CL(14:1(11Z)/15:1(9Z)/15:1(9Z)/26:1(11Z)); CL(14:1(11Z)/15:1(9Z)/15:1(9Z)/26:1(9Z)); CL(14:1(11Z)/15:1(9Z)/15:1(9Z)/28:0); CL(14:1(11Z)/15:1(9Z)/15:1(9Z)/28:1(11Z)); CL(14:1(11Z)/15:1(9Z)/15:1(9Z)/28:1(9Z)); CL(14:1(11Z)/15:1(9Z)/16:0/23:1(11Z)); CL(14:1(11Z)/15:1(9Z)/16:0/23:1(9Z)); CL(14:1(11Z)/15:1(9Z)/16:0/25:0); CL(14:1(11Z)/15:1(9Z)/16:0/25:1(11Z)); CL(14:1(11Z)/15:1(9Z)/16:0/25:1(9Z)); CL(14:1(11Z)/15:1(9Z)/16:0/27:0); CL(14:1(11Z)/15:1(9Z)/16:0/27:1(11Z)); CL(14:1(11Z)/15:1(9Z)/16:0/27:1(9Z)); CL(14:1(11Z)/15:1(9Z)/16:1(11Z)/23:1(11Z)); CL(14:1(11Z)/15:1(9Z)/16:1(11Z)/23:1(9Z)); CL(14:1(11Z)/15:1(9Z)/16:1(11Z)/25:0); CL(14:1(11Z)/15:1(9Z)/16:1(11Z)/25:1(11Z)); CL(14:1(11Z)/15:1(9Z)/16:1(11Z)/25:1(9Z)); CL(14:1(11Z)/15:1(9Z)/16:1(11Z)/27:0); CL(14:1(11Z)/15:1(9Z)/16:1(11Z)/27:1(11Z)); CL(14:1(11Z)/15:1(9Z)/16:1(11Z)/27:1(9Z)); CL(14:1(11Z)/15:1(9Z)/16:1(9Z)/23:1(11Z)); CL(14:1(11Z)/15:1(9Z)/16:1(9Z)/23:1(9Z)); CL(14:1(11Z)/15:1(9Z)/16:1(9Z)/25:0); CL(14:1(11Z)/15:1(9Z)/16:1(9Z)/25:1(11Z)); CL(14:1(11Z)/15:1(9Z)/16:1(9Z)/25:1(9Z)); CL(14:1(11Z)/15:1(9Z)/16:1(9Z)/27:0); CL(14:1(11Z)/15:1(9Z)/16:1(9Z)/27:1(11Z)); CL(14:1(11Z)/15:1(9Z)/16:1(9Z)/27:1(9Z)); CL(14:1(11Z)/15:1(9Z)/18:0/23:1(11Z)); CL(14:1(11Z)/15:1(9Z)/18:0/23:1(9Z)); CL(14:1(11Z)/15:1(9Z)/18:0/25:0); CL(14:1(11Z)/15:1(9Z)/18:0/25:1(11Z)); CL(14:1(11Z)/15:1(9Z)/18:0/25:1(9Z)); CL(14:1(11Z)/15:1(9Z)/18:1(11Z)/23:1(11Z)); CL(14:1(11Z)/15:1(9Z)/18:1(11Z)/23:1(9Z)); CL(14:1(11Z)/15:1(9Z)/18:1(11Z)/25:0); CL(14:1(11Z)/15:1(9Z)/18:1(11Z)/25:1(11Z)); CL(14:1(11Z)/15:1(9Z)/18:1(11Z)/25:1(9Z)); CL(14:1(11Z)/15:1(9Z)/18:1(9Z)/23:1(11Z)); CL(14:1(11Z)/15:1(9Z)/18:1(9Z)/23:1(9Z)); CL(14:1(11Z)/15:1(9Z)/18:1(9Z)/25:0); CL(14:1(11Z)/15:1(9Z)/18:1(9Z)/25:1(11Z)); CL(14:1(11Z)/15:1(9Z)/18:1(9Z)/25:1(9Z)); CL(14:1(11Z)/15:1(9Z)/20:0/23:1(11Z)); CL(14:1(11Z)/15:1(9Z)/20:0/23:1(9Z)); CL(14:1(11Z)/15:1(9Z)/20:1(11Z)/23:1(11Z)); CL(14:1(11Z)/15:1(9Z)/20:1(11Z)/23:1(9Z)); CL(14:1(11Z)/15:1(9Z)/20:1(13Z)/23:1(11Z)); CL(14:1(11Z)/15:1(9Z)/20:1(13Z)/23:1(9Z)); CL(14:1(11Z)/16:0/14:1(11Z)/16:0); CL(14:1(11Z)/16:0/14:1(9Z)/16:0); CL(14:1(11Z)/16:0/16:0/16:0); CL(14:1(11Z)/16:0/16:0/16:1(11Z)); CL(14:1(11Z)/16:0/16:0/16:1(9Z)); CL(14:1(11Z)/16:0/16:0/18:0); CL(14:1(11Z)/16:0/16:0/22:1(9Z)); CL(14:1(11Z)/16:0/16:0/24:0); CL(14:1(11Z)/16:0/16:0/24:1(11Z)); CL(14:1(11Z)/16:0/16:0/24:1(9Z)); CL(14:1(11Z)/16:0/16:0/26:0); CL(14:1(11Z)/16:0/16:0/26:1(11Z)); CL(14:1(11Z)/16:0/16:0/26:1(9Z)); CL(14:1(11Z)/16:0/16:1(11Z)/16:1(11Z)); CL(14:1(11Z)/16:0/16:1(11Z)/16:1(9Z)); CL(14:1(11Z)/16:0/16:1(11Z)/18:0); CL(14:1(11Z)/16:0/16:1(11Z)/18:1(11Z)); CL(14:1(11Z)/16:0/16:1(11Z)/18:1(9Z)); CL(14:1(11Z)/16:0/16:1(11Z)/20:0); CL(14:1(11Z)/16:0/16:1(11Z)/20:1(11Z)); CL(14:1(11Z)/16:0/16:1(11Z)/20:1(13Z)); CL(14:1(11Z)/16:0/16:1(11Z)/22:0); CL(14:1(11Z)/16:0/16:1(11Z)/22:1(11Z)); CL(14:1(11Z)/16:0/16:1(11Z)/22:1(9Z)); CL(14:1(11Z)/16:0/16:1(11Z)/24:0); CL(14:1(11Z)/16:0/16:1(11Z)/24:1(11Z)); CL(14:1(11Z)/16:0/16:1(11Z)/24:1(9Z)); CL(14:1(11Z)/16:0/16:1(11Z)/26:0); CL(14:1(11Z)/16:0/16:1(11Z)/26:1(11Z)); CL(14:1(11Z)/16:0/16:1(11Z)/26:1(9Z)); CL(14:1(11Z)/16:0/16:1(9Z)/16:1(11Z)); CL(14:1(11Z)/16:0/16:1(9Z)/16:1(9Z)); CL(14:1(11Z)/16:0/16:1(9Z)/18:0); CL(14:1(11Z)/16:0/16:1(9Z)/18:1(11Z)); CL(14:1(11Z)/16:0/16:1(9Z)/18:1(9Z)); CL(14:1(11Z)/16:0/16:1(9Z)/20:0); CL(14:1(11Z)/16:0/16:1(9Z)/20:1(11Z)); CL(14:1(11Z)/16:0/16:1(9Z)/20:1(13Z)); CL(14:1(11Z)/16:0/16:1(9Z)/22:0); CL(14:1(11Z)/16:0/16:1(9Z)/22:1(11Z)); CL(14:1(11Z)/16:0/16:1(9Z)/22:1(9Z)); CL(14:1(11Z)/16:0/16:1(9Z)/24:0); CL(14:1(11Z)/16:0/16:1(9Z)/24:1(11Z)); CL(14:1(11Z)/16:0/16:1(9Z)/24:1(9Z)); CL(14:1(11Z)/16:0/16:1(9Z)/26:0); CL(14:1(11Z)/16:0/16:1(9Z)/26:1(11Z)); CL(14:1(11Z)/16:0/16:1(9Z)/26:1(9Z)); CL(14:1(11Z)/16:0/18:0/18:0); CL(14:1(11Z)/16:0/18:0/18:1(11Z)); CL(14:1(11Z)/16:0/18:0/18:1(9Z)); CL(14:1(11Z)/16:0/18:0/20:0); CL(14:1(11Z)/16:0/18:0/20:1(11Z)); CL(14:1(11Z)/16:0/18:0/20:1(13Z)); CL(14:1(11Z)/16:0/18:0/22:0); CL(14:1(11Z)/16:0/18:0/22:1(11Z)); CL(14:1(11Z)/16:0/18:0/22:1(9Z)); CL(14:1(11Z)/16:0/18:0/24:0); CL(14:1(11Z)/16:0/18:0/24:1(11Z)); CL(14:1(11Z)/16:0/18:0/24:1(9Z)); CL(14:1(11Z)/16:0/18:1(11Z)/18:1(11Z)); CL(14:1(11Z)/16:0/18:1(11Z)/22:1(9Z)); CL(14:1(11Z)/16:0/18:1(11Z)/24:0); CL(14:1(11Z)/16:0/18:1(11Z)/24:1(11Z)); CL(14:1(11Z)/16:0/18:1(11Z)/24:1(9Z)); CL(14:1(11Z)/16:0/18:1(9Z)/18:1(11Z)); CL(14:1(11Z)/16:0/18:1(9Z)/18:1(9Z)); CL(14:1(11Z)/16:0/18:1(9Z)/20:0); CL(14:1(11Z)/16:0/18:1(9Z)/20:1(11Z)); CL(14:1(11Z)/16:0/18:1(9Z)/20:1(13Z)); CL(14:1(11Z)/16:0/18:1(9Z)/22:0); CL(14:1(11Z)/16:0/18:1(9Z)/22:1(11Z)); CL(14:1(11Z)/16:0/18:1(9Z)/22:1(9Z)); CL(14:1(11Z)/16:0/18:1(9Z)/24:0); CL(14:1(11Z)/16:0/18:1(9Z)/24:1(11Z)); CL(14:1(11Z)/16:0/18:1(9Z)/24:1(9Z)); CL(14:1(11Z)/16:0/20:0/20:0); CL(14:1(11Z)/16:0/20:0/20:1(11Z)); CL(14:1(11Z)/16:0/20:0/20:1(13Z)); CL(14:1(11Z)/16:0/20:0/22:0); CL(14:1(11Z)/16:0/20:0/22:1(11Z)); CL(14:1(11Z)/16:0/20:0/22:1(9Z)); CL(14:1(11Z)/16:0/20:1(11Z)/20:1(11Z)); CL(14:1(11Z)/16:0/20:1(11Z)/20:1(13Z)); CL(14:1(11Z)/16:0/20:1(11Z)/22:0); CL(14:1(11Z)/16:0/20:1(11Z)/22:1(11Z)); CL(14:1(11Z)/16:0/20:1(11Z)/22:1(9Z)); CL(14:1(11Z)/16:0/20:1(13Z)/20:1(11Z)); CL(14:1(11Z)/16:0/20:1(13Z)/20:1(13Z)); CL(14:1(11Z)/16:0/20:1(13Z)/22:0); CL(14:1(11Z)/16:0/20:1(13Z)/22:1(11Z)); CL(14:1(11Z)/16:0/20:1(13Z)/22:1(9Z)); CL(14:1(11Z)/16:1(11Z)/14:1(11Z)/16:1(11Z)); CL(14:1(11Z)/16:1(11Z)/14:1(11Z)/16:1(9Z)); CL(14:1(11Z)/16:1(11Z)/14:1(9Z)/16:1(11Z)); CL(14:1(11Z)/16:1(11Z)/14:1(9Z)/16:1(9Z)); CL(14:1(11Z)/16:1(11Z)/16:1(11Z)/16:1(11Z)); CL(14:1(11Z)/16:1(11Z)/16:1(11Z)/16:1(9Z)); CL(14:1(11Z)/16:1(11Z)/16:1(11Z)/18:0); CL(14:1(11Z)/16:1(11Z)/16:1(11Z)/18:1(11Z)); CL(14:1(11Z)/16:1(11Z)/16:1(11Z)/18:1(9Z)); CL(14:1(11Z)/16:1(11Z)/16:1(11Z)/20:0); CL(14:1(11Z)/16:1(11Z)/16:1(11Z)/20:1(11Z)); CL(14:1(11Z)/16:1(11Z)/16:1(11Z)/20:1(13Z)); CL(14:1(11Z)/16:1(11Z)/16:1(11Z)/22:0); CL(14:1(11Z)/16:1(11Z)/16:1(11Z)/22:1(11Z)); CL(14:1(11Z)/16:1(11Z)/16:1(11Z)/22:1(9Z)); CL(14:1(11Z)/16:1(11Z)/16:1(11Z)/24:0); CL(14:1(11Z)/16:1(11Z)/16:1(11Z)/24:1(11Z)); CL(14:1(11Z)/16:1(11Z)/16:1(11Z)/24:1(9Z)); CL(14:1(11Z)/16:1(11Z)/16:1(11Z)/26:0); CL(14:1(11Z)/16:1(11Z)/16:1(11Z)/26:1(11Z)); CL(14:1(11Z)/16:1(11Z)/16:1(11Z)/26:1(9Z)); CL(14:1(11Z)/16:1(11Z)/16:1(9Z)/16:1(11Z)); CL(14:1(11Z)/16:1(11Z)/16:1(9Z)/16:1(9Z)); CL(14:1(11Z)/16:1(11Z)/16:1(9Z)/18:0); CL(14:1(11Z)/16:1(11Z)/16:1(9Z)/18:1(11Z)); CL(14:1(11Z)/16:1(11Z)/16:1(9Z)/18:1(9Z)); CL(14:1(11Z)/16:1(11Z)/16:1(9Z)/20:0); CL(14:1(11Z)/16:1(11Z)/16:1(9Z)/20:1(11Z)); CL(14:1(11Z)/16:1(11Z)/16:1(9Z)/20:1(13Z)); CL(14:1(11Z)/16:1(11Z)/16:1(9Z)/22:0); CL(14:1(11Z)/16:1(11Z)/16:1(9Z)/22:1(11Z)); CL(14:1(11Z)/16:1(11Z)/16:1(9Z)/22:1(9Z)); CL(14:1(11Z)/16:1(11Z)/16:1(9Z)/24:0); CL(14:1(11Z)/16:1(11Z)/16:1(9Z)/24:1(11Z)); CL(14:1(11Z)/16:1(11Z)/16:1(9Z)/24:1(9Z)); CL(14:1(11Z)/16:1(11Z)/16:1(9Z)/26:0); CL(14:1(11Z)/16:1(11Z)/16:1(9Z)/26:1(11Z)); CL(14:1(11Z)/16:1(11Z)/16:1(9Z)/26:1(9Z)); CL(14:1(11Z)/16:1(11Z)/18:0/18:0); CL(14:1(11Z)/16:1(11Z)/18:0/18:1(11Z)); CL(14:1(11Z)/16:1(11Z)/18:0/18:1(9Z)); CL(14:1(11Z)/16:1(11Z)/18:0/20:0); CL(14:1(11Z)/16:1(11Z)/18:0/20:1(11Z)); CL(14:1(11Z)/16:1(11Z)/18:0/20:1(13Z)); CL(14:1(11Z)/16:1(11Z)/18:0/22:0); CL(14:1(11Z)/16:1(11Z)/18:0/22:1(11Z)); CL(14:1(11Z)/16:1(11Z)/18:0/22:1(9Z)); CL(14:1(11Z)/16:1(11Z)/18:0/24:0); CL(14:1(11Z)/16:1(11Z)/18:0/24:1(11Z)); CL(14:1(11Z)/16:1(11Z)/18:0/24:1(9Z)); CL(14:1(11Z)/16:1(11Z)/18:1(11Z)/18:1(11Z)); CL(14:1(11Z)/16:1(11Z)/18:1(11Z)/18:1(9Z)); CL(14:1(11Z)/16:1(11Z)/18:1(11Z)/20:0); CL(14:1(11Z)/16:1(11Z)/18:1(11Z)/20:1(11Z)); CL(14:1(11Z)/16:1(11Z)/18:1(11Z)/20:1(13Z)); CL(14:1(11Z)/16:1(11Z)/18:1(11Z)/22:0); CL(14:1(11Z)/16:1(11Z)/18:1(11Z)/22:1(11Z)); CL(14:1(11Z)/16:1(11Z)/18:1(11Z)/22:1(9Z)); CL(14:1(11Z)/16:1(11Z)/18:1(11Z)/24:0); CL(14:1(11Z)/16:1(11Z)/18:1(11Z)/24:1(11Z)); CL(14:1(11Z)/16:1(11Z)/18:1(11Z)/24:1(9Z)); CL(14:1(11Z)/16:1(11Z)/18:1(9Z)/18:1(11Z)); CL(14:1(11Z)/16:1(11Z)/18:1(9Z)/18:1(9Z)); CL(14:1(11Z)/16:1(11Z)/18:1(9Z)/20:0); CL(14:1(11Z)/16:1(11Z)/18:1(9Z)/20:1(11Z)); CL(14:1(11Z)/16:1(11Z)/18:1(9Z)/20:1(13Z)); CL(14:1(11Z)/16:1(11Z)/18:1(9Z)/22:0); CL(14:1(11Z)/16:1(11Z)/18:1(9Z)/22:1(11Z)); CL(14:1(11Z)/16:1(11Z)/18:1(9Z)/22:1(9Z)); CL(14:1(11Z)/16:1(11Z)/18:1(9Z)/24:0); CL(14:1(11Z)/16:1(11Z)/18:1(9Z)/24:1(11Z)); CL(14:1(11Z)/16:1(11Z)/18:1(9Z)/24:1(9Z)); CL(14:1(11Z)/16:1(11Z)/20:0/20:0); CL(14:1(11Z)/16:1(11Z)/20:0/20:1(11Z)); CL(14:1(11Z)/16:1(11Z)/20:0/20:1(13Z)); CL(14:1(11Z)/16:1(11Z)/20:0/22:0); CL(14:1(11Z)/16:1(11Z)/20:0/22:1(11Z)); CL(14:1(11Z)/16:1(11Z)/20:0/22:1(9Z)); CL(14:1(11Z)/16:1(11Z)/20:1(11Z)/20:1(11Z)); CL(14:1(11Z)/16:1(11Z)/20:1(11Z)/20:1(13Z)); CL(14:1(11Z)/16:1(11Z)/20:1(11Z)/22:0); CL(14:1(11Z)/16:1(11Z)/20:1(11Z)/22:1(11Z)); CL(14:1(11Z)/16:1(11Z)/20:1(11Z)/22:1(9Z)); CL(14:1(11Z)/16:1(11Z)/20:1(13Z)/20:1(11Z)); CL(14:1(11Z)/16:1(11Z)/20:1(13Z)/20:1(13Z)); CL(14:1(11Z)/16:1(11Z)/20:1(13Z)/22:0); CL(14:1(11Z)/16:1(11Z)/20:1(13Z)/22:1(11Z)); CL(14:1(11Z)/16:1(11Z)/20:1(13Z)/22:1(9Z)); CL(14:1(11Z)/16:1(9Z)/14:1(11Z)/16:1(11Z)); CL(14:1(11Z)/16:1(9Z)/14:1(11Z)/16:1(9Z)); CL(14:1(11Z)/16:1(9Z)/14:1(9Z)/16:1(11Z)); CL(14:1(11Z)/16:1(9Z)/14:1(9Z)/16:1(9Z)); CL(14:1(11Z)/16:1(9Z)/16:1(11Z)/16:1(11Z)); CL(14:1(11Z)/16:1(9Z)/16:1(11Z)/16:1(9Z)); CL(14:1(11Z)/16:1(9Z)/16:1(11Z)/18:0); CL(14:1(11Z)/16:1(9Z)/16:1(11Z)/18:1(11Z)); CL(14:1(11Z)/16:1(9Z)/16:1(11Z)/18:1(9Z)); CL(14:1(11Z)/16:1(9Z)/16:1(11Z)/20:0); CL(14:1(11Z)/16:1(9Z)/16:1(11Z)/20:1(11Z)); CL(14:1(11Z)/16:1(9Z)/16:1(11Z)/20:1(13Z)); CL(14:1(11Z)/16:1(9Z)/16:1(11Z)/22:0); CL(14:1(11Z)/16:1(9Z)/16:1(11Z)/22:1(11Z)); CL(14:1(11Z)/16:1(9Z)/16:1(11Z)/22:1(9Z)); CL(14:1(11Z)/16:1(9Z)/16:1(11Z)/24:0); CL(14:1(11Z)/16:1(9Z)/16:1(11Z)/24:1(11Z)); CL(14:1(11Z)/16:1(9Z)/16:1(11Z)/24:1(9Z)); CL(14:1(11Z)/16:1(9Z)/16:1(11Z)/26:0); CL(14:1(11Z)/16:1(9Z)/16:1(11Z)/26:1(11Z)); CL(14:1(11Z)/16:1(9Z)/16:1(11Z)/26:1(9Z)); CL(14:1(11Z)/16:1(9Z)/16:1(9Z)/16:1(11Z)); CL(14:1(11Z)/16:1(9Z)/16:1(9Z)/16:1(9Z)); CL(14:1(11Z)/16:1(9Z)/16:1(9Z)/18:0); CL(14:1(11Z)/16:1(9Z)/16:1(9Z)/18:1(11Z)); CL(14:1(11Z)/16:1(9Z)/16:1(9Z)/18:1(9Z)); CL(14:1(11Z)/16:1(9Z)/16:1(9Z)/20:0); CL(14:1(11Z)/16:1(9Z)/16:1(9Z)/20:1(11Z)); CL(14:1(11Z)/16:1(9Z)/16:1(9Z)/20:1(13Z)); CL(14:1(11Z)/16:1(9Z)/16:1(9Z)/22:0); CL(14:1(11Z)/16:1(9Z)/16:1(9Z)/22:1(11Z)); CL(14:1(11Z)/16:1(9Z)/16:1(9Z)/22:1(9Z)); CL(14:1(11Z)/16:1(9Z)/16:1(9Z)/24:0); CL(14:1(11Z)/16:1(9Z)/16:1(9Z)/24:1(11Z)); CL(14:1(11Z)/16:1(9Z)/16:1(9Z)/24:1(9Z)); CL(14:1(11Z)/16:1(9Z)/16:1(9Z)/26:0); CL(14:1(11Z)/16:1(9Z)/16:1(9Z)/26:1(11Z)); CL(14:1(11Z)/16:1(9Z)/16:1(9Z)/26:1(9Z)); CL(14:1(11Z)/16:1(9Z)/18:0/18:0); CL(14:1(11Z)/16:1(9Z)/18:0/18:1(11Z)); CL(14:1(11Z)/16:1(9Z)/18:0/18:1(9Z)); CL(14:1(11Z)/16:1(9Z)/18:0/20:0); CL(14:1(11Z)/16:1(9Z)/18:0/20:1(11Z)); CL(14:1(11Z)/16:1(9Z)/18:0/20:1(13Z)); CL(14:1(11Z)/16:1(9Z)/18:0/22:0); CL(14:1(11Z)/16:1(9Z)/18:0/22:1(11Z)); CL(14:1(11Z)/16:1(9Z)/18:0/22:1(9Z)); CL(14:1(11Z)/16:1(9Z)/18:0/24:0); CL(14:1(11Z)/16:1(9Z)/18:0/24:1(11Z)); CL(14:1(11Z)/16:1(9Z)/18:0/24:1(9Z)); CL(14:1(11Z)/16:1(9Z)/18:1(11Z)/18:1(11Z)); CL(14:1(11Z)/16:1(9Z)/18:1(11Z)/18:1(9Z)); CL(14:1(11Z)/16:1(9Z)/18:1(11Z)/20:0); CL(14:1(11Z)/16:1(9Z)/18:1(11Z)/20:1(11Z)); CL(14:1(11Z)/16:1(9Z)/18:1(11Z)/20:1(13Z)); CL(14:1(11Z)/16:1(9Z)/18:1(11Z)/22:0); CL(14:1(11Z)/16:1(9Z)/18:1(11Z)/22:1(11Z)); CL(14:1(11Z)/16:1(9Z)/18:1(11Z)/22:1(9Z)); CL(14:1(11Z)/16:1(9Z)/18:1(11Z)/24:0); CL(14:1(11Z)/16:1(9Z)/18:1(11Z)/24:1(11Z)); CL(14:1(11Z)/16:1(9Z)/18:1(11Z)/24:1(9Z)); CL(14:1(11Z)/16:1(9Z)/18:1(9Z)/18:1(11Z)); CL(14:1(11Z)/16:1(9Z)/18:1(9Z)/18:1(9Z)); CL(14:1(11Z)/16:1(9Z)/18:1(9Z)/20:0); CL(14:1(11Z)/16:1(9Z)/18:1(9Z)/20:1(11Z)); CL(14:1(11Z)/16:1(9Z)/18:1(9Z)/20:1(13Z)); CL(14:1(11Z)/16:1(9Z)/18:1(9Z)/22:0); CL(14:1(11Z)/16:1(9Z)/18:1(9Z)/22:1(11Z)); CL(14:1(11Z)/16:1(9Z)/18:1(9Z)/22:1(9Z)); CL(14:1(11Z)/16:1(9Z)/18:1(9Z)/24:0); CL(14:1(11Z)/16:1(9Z)/18:1(9Z)/24:1(11Z)); CL(14:1(11Z)/16:1(9Z)/18:1(9Z)/24:1(9Z)); CL(14:1(11Z)/16:1(9Z)/20:0/20:0); CL(14:1(11Z)/16:1(9Z)/20:0/20:1(11Z)); CL(14:1(11Z)/16:1(9Z)/20:0/20:1(13Z)); CL(14:1(11Z)/16:1(9Z)/20:0/22:0); CL(14:1(11Z)/16:1(9Z)/20:0/22:1(11Z)); CL(14:1(11Z)/16:1(9Z)/20:0/22:1(9Z)); CL(14:1(11Z)/16:1(9Z)/20:1(11Z)/20:1(11Z)); CL(14:1(11Z)/16:1(9Z)/20:1(11Z)/20:1(13Z)); CL(14:1(11Z)/16:1(9Z)/20:1(11Z)/22:0); CL(14:1(11Z)/16:1(9Z)/20:1(11Z)/22:1(11Z)); CL(14:1(11Z)/16:1(9Z)/20:1(11Z)/22:1(9Z)); CL(14:1(11Z)/16:1(9Z)/20:1(13Z)/20:1(11Z)); CL(14:1(11Z)/16:1(9Z)/20:1(13Z)/20:1(13Z)); CL(14:1(11Z)/16:1(9Z)/20:1(13Z)/22:0); CL(14:1(11Z)/16:1(9Z)/20:1(13Z)/22:1(11Z)); CL(14:1(11Z)/16:1(9Z)/20:1(13Z)/22:1(9Z)); CL(14:1(11Z)/18:0/14:1(11Z)/18:0); CL(14:1(11Z)/18:0/14:1(9Z)/18:0); CL(14:1(11Z)/18:0/18:0/18:0); CL(14:1(11Z)/18:0/18:0/18:1(11Z)); CL(14:1(11Z)/18:0/18:0/18:1(9Z)); CL(14:1(11Z)/18:0/18:0/20:0); CL(14:1(11Z)/18:0/18:0/20:1(11Z)); CL(14:1(11Z)/18:0/18:0/20:1(13Z)); CL(14:1(11Z)/18:0/18:0/22:0); CL(14:1(11Z)/18:0/18:0/22:1(11Z)); CL(14:1(11Z)/18:0/18:0/22:1(9Z)); CL(14:1(11Z)/18:0/18:1(11Z)/18:1(11Z)); CL(14:1(11Z)/18:0/18:1(11Z)/18:1(9Z)); CL(14:1(11Z)/18:0/18:1(11Z)/20:0); CL(14:1(11Z)/18:0/18:1(11Z)/20:1(11Z)); CL(14:1(11Z)/18:0/18:1(11Z)/20:1(13Z)); CL(14:1(11Z)/18:0/18:1(11Z)/22:0); CL(14:1(11Z)/18:0/18:1(11Z)/22:1(11Z)); CL(14:1(11Z)/18:0/18:1(11Z)/22:1(9Z)); CL(14:1(11Z)/18:0/18:1(9Z)/18:1(11Z)); CL(14:1(11Z)/18:0/18:1(9Z)/18:1(9Z)); CL(14:1(11Z)/18:0/18:1(9Z)/20:0); CL(14:1(11Z)/18:0/18:1(9Z)/20:1(11Z)); CL(14:1(11Z)/18:0/18:1(9Z)/20:1(13Z)); CL(14:1(11Z)/18:0/18:1(9Z)/22:0); CL(14:1(11Z)/18:0/18:1(9Z)/22:1(11Z)); CL(14:1(11Z)/18:0/18:1(9Z)/22:1(9Z)); CL(14:1(11Z)/18:0/20:0/20:0); CL(14:1(11Z)/18:0/20:0/20:1(11Z)); CL(14:1(11Z)/18:0/20:0/20:1(13Z)); CL(14:1(11Z)/18:0/20:1(11Z)/20:1(11Z)); CL(14:1(11Z)/18:0/20:1(11Z)/20:1(13Z)); CL(14:1(11Z)/18:0/20:1(13Z)/20:1(11Z)); CL(14:1(11Z)/18:0/20:1(13Z)/20:1(13Z)); CL(14:1(11Z)/18:1(11Z)/14:1(11Z)/18:1(11Z)); CL(14:1(11Z)/18:1(11Z)/14:1(11Z)/18:1(9Z)); CL(14:1(11Z)/18:1(11Z)/14:1(9Z)/18:1(11Z)); CL(14:1(11Z)/18:1(11Z)/14:1(9Z)/18:1(9Z)); CL(14:1(11Z)/18:1(11Z)/18:1(11Z)/18:1(11Z)); CL(14:1(11Z)/18:1(11Z)/18:1(11Z)/18:1(9Z)); CL(14:1(11Z)/18:1(11Z)/18:1(11Z)/20:0); CL(14:1(11Z)/18:1(11Z)/18:1(11Z)/20:1(11Z)); CL(14:1(11Z)/18:1(11Z)/18:1(11Z)/20:1(13Z)); CL(14:1(11Z)/18:1(11Z)/18:1(11Z)/22:0); CL(14:1(11Z)/18:1(11Z)/18:1(11Z)/22:1(11Z)); CL(14:1(11Z)/18:1(11Z)/18:1(11Z)/22:1(9Z)); CL(14:1(11Z)/18:1(11Z)/18:1(9Z)/18:1(11Z)); CL(14:1(11Z)/18:1(11Z)/18:1(9Z)/18:1(9Z)); CL(14:1(11Z)/18:1(11Z)/18:1(9Z)/20:0); CL(14:1(11Z)/18:1(11Z)/18:1(9Z)/20:1(11Z)); CL(14:1(11Z)/18:1(11Z)/18:1(9Z)/20:1(13Z)); CL(14:1(11Z)/18:1(11Z)/18:1(9Z)/22:0); CL(14:1(11Z)/18:1(11Z)/18:1(9Z)/22:1(11Z)); CL(14:1(11Z)/18:1(11Z)/18:1(9Z)/22:1(9Z)); CL(14:1(11Z)/18:1(11Z)/20:0/20:0); CL(14:1(11Z)/18:1(11Z)/20:0/20:1(11Z)); CL(14:1(11Z)/18:1(11Z)/20:0/20:1(13Z)); CL(14:1(11Z)/18:1(11Z)/20:1(11Z)/20:1(11Z)); CL(14:1(11Z)/18:1(11Z)/20:1(11Z)/20:1(13Z)); CL(14:1(11Z)/18:1(11Z)/20:1(13Z)/20:1(11Z)); CL(14:1(11Z)/18:1(11Z)/20:1(13Z)/20:1(13Z)); CL(14:1(11Z)/18:1(9Z)/14:1(11Z)/18:1(11Z)); CL(14:1(11Z)/18:1(9Z)/14:1(11Z)/18:1(9Z)); CL(14:1(11Z)/18:1(9Z)/14:1(9Z)/18:1(11Z)); CL(14:1(11Z)/18:1(9Z)/14:1(9Z)/18:1(9Z)); CL(14:1(11Z)/18:1(9Z)/18:1(11Z)/18:1(11Z)); CL(14:1(11Z)/18:1(9Z)/18:1(11Z)/18:1(9Z)); CL(14:1(11Z)/18:1(9Z)/18:1(11Z)/20:0); CL(14:1(11Z)/18:1(9Z)/18:1(11Z)/20:1(11Z)); CL(14:1(11Z)/18:1(9Z)/18:1(11Z)/20:1(13Z)); CL(14:1(11Z)/18:1(9Z)/18:1(11Z)/22:0); CL(14:1(11Z)/18:1(9Z)/18:1(11Z)/22:1(11Z)); CL(14:1(11Z)/18:1(9Z)/18:1(11Z)/22:1(9Z)); CL(14:1(11Z)/18:1(9Z)/18:1(9Z)/18:1(11Z)); CL(14:1(11Z)/18:1(9Z)/18:1(9Z)/18:1(9Z)); CL(14:1(11Z)/18:1(9Z)/18:1(9Z)/20:0); CL(14:1(11Z)/18:1(9Z)/18:1(9Z)/20:1(11Z)); CL(14:1(11Z)/18:1(9Z)/18:1(9Z)/20:1(13Z)); CL(14:1(11Z)/18:1(9Z)/18:1(9Z)/22:0); CL(14:1(11Z)/18:1(9Z)/18:1(9Z)/22:1(11Z)); CL(14:1(11Z)/18:1(9Z)/18:1(9Z)/22:1(9Z)); CL(14:1(11Z)/18:1(9Z)/20:0/20:0); CL(14:1(11Z)/18:1(9Z)/20:0/20:1(11Z)); CL(14:1(11Z)/18:1(9Z)/20:0/20:1(13Z)); CL(14:1(11Z)/18:1(9Z)/20:1(11Z)/20:1(11Z)); CL(14:1(11Z)/18:1(9Z)/20:1(11Z)/20:1(13Z)); CL(14:1(11Z)/18:1(9Z)/20:1(13Z)/20:1(11Z)); CL(14:1(11Z)/18:1(9Z)/20:1(13Z)/20:1(13Z)); CL(14:1(11Z)/20:0/14:1(11Z)/20:0); CL(14:1(11Z)/20:0/14:1(9Z)/20:0); CL(14:1(11Z)/20:1(11Z)/14:1(11Z)/20:1(11Z)); CL(14:1(11Z)/20:1(11Z)/14:1(11Z)/20:1(13Z))